MNXR181929: aldehyde dehydrogenase [NAD(P)+]

Reaction: (11E,13E)-icosa-11,13-dienoate + NADPH = NADP(+) + Palustradienal + H2O
Not balanced or not checked.
Compounds:
- (11E,13E)-icosa-11,13-dienoate (MNXM40793; metacycM:CPD-9842), C20H35O2, charge -1, SMILES CCCCCC/C=C/C=C/CCCCCCCCCC(=O)[O-]
- NADPH (MNXM738702; chebi:57783), C21H26N7O17P3, charge -4, SMILES NC(=O)C1=CN([C@@H]2O[C@H](COP(=O)([O-])OP(=O)([O-])OC[C@H]3O[C@@H](N4C=NC5=C4N=CN=C5N)[C@H](OP(=O)([O-])[O-])[C@@H]3O)[C@@H](O)[C@H]2O)C=CC1
- NADP(+) (MNXM5; chebi:58349), C21H25N7O17P3, charge -3, SMILES NC(=O)C1=CC=C[N+]([C@@H]2O[C@H](COP(=O)([O-])OP(=O)([O-])OC[C@H]3O[C@@H](N4C=NC5=C4N=CN=C5N)[C@H](OP(=O)([O-])[O-])[C@@H]3O)[C@@H](O)[C@H]2O)=C1
- Palustradienal (MNXM7620; chebi:81595), C20H30O, charge 0, SMILES CC(C)C1=CC2=C(CC1)[C@@]1(C)CCC[C@@](C)(C=O)[C@@H]1CC2
- H2O (WATER; mnx:WATER), H2O, charge 0, SMILES [H]O[H]
EC numbers: 1.2.1.5 (aldehyde dehydrogenase [NAD(P)(+)])

The same reaction in each source database:
- ModelSEED rxn36619 (aldehyde dehydrogenase [NAD(P)+]; ALDEHYDE-DEHYDROGENASE-NADORNOP+-RXN.c.metaexp.CPD-8716_CPD-9842_NADP_NADPH; ALDH; aldehyde:NAD(P)+ oxidoreductase): H2O + NADP + 4 H+ + Palustradienal = NADPH + 11E, 13E-eicosadienoate
